Relations of Homo sapiens 3alpha,7alpha,12alpha-trihydroxy-5beta-cholestan-26-oic acid in Recon X, through Pathway Commons
Pathway Commons derived these pairs by rule from the database's reactions. Any PMIDs belong to those reactions, and may not test the pair.

3alpha,7alpha,12alpha-trihydroxy-5beta-cholestan-26-oic acid is produced from 3alpha,7alpha,12alpha-trihydroxy-5beta-cholestan-26-al [PMID 1591235, 1708392, 5723340, 5914340, 9660774].
3alpha,7alpha,12alpha-trihydroxy-5beta-cholestan-26-oic acid is used to produce (25R)-3alpha,7alpha,12alpha-trihydroxy-5beta-cholestan-26-oyl-CoA(4-); adenosine 5'-monophosphate.
3alpha,7alpha,12alpha-trihydroxy-5beta-cholestan-26-oic acid reacts with coenzyme A(4-) [PMID 10479480, 10749848, 11980911].